Pathway: gluconeogenesis
Organism: Sorangium cellulosum (strain So ce56) (Polyangium cellulosum (strain So ce56))

Class: Carbohydrate biosynthesis

Member: Fructose-1,6-bisphosphatase class 1, gene fbp (sce2578), UniProt A9G6T8, EC 3.1.3.11
  beta-D-fructose 1,6-bisphosphate + H2O = beta-D-fructose 6-phosphate + phosphate [RHEA:11064]
  Cofactors: Mg(2+)
  Location: Cytoplasm
  Evidence for the pathway: by sequence model
Member: Fructose-1,6-bisphosphatase class 3, gene fbp (sce8557), UniProt A9FZA0, EC 3.1.3.11
  beta-D-fructose 1,6-bisphosphate + H2O = beta-D-fructose 6-phosphate + phosphate [RHEA:11064]
  Cofactors: Mn(2+)
  Evidence for the pathway: by sequence model
